Astragalus polysaccharides attenuate rat aortic endothelial senescence via regulation of the SIRT-1/p53 signaling pathway
Astragalus polysaccharides attenuate rat aortic endothelial senescence via regulation of the SIRT-1/p53 signaling pathway. Xinyu Miao, et al. BMC Complement Med Ther. 2024;24(NA). PMC10851563, F7

Schematic representation showing that APS may attenuate rat aortic endothelial senescence through the SIRT-1/p53 signaling pathway

Text mining of the figure suggests these Homo sapiens genes: KLK3, SH2B2, SIRT1, CAT, CRAT, GLYAT, TP53, TP63, TP73, CDKN1A, TCEAL1, NSG1, H3P16, CDKN2A, H3P10, MMP1, MMP2, MMP3, MMP7, MMP8, MMP9, MMP10, MMP11, MMP12, MMP13, MMP14, MMP15, MMP16, MMP17, MMP19, MMP20, MMP21, MMP23B, MMP24, MMP25, MMP26, MMP27, MMP28, NOS3, ENO4
